Tetradecanoylphorbol Acetate (part 13 of 18)
Homo sapiens, Comparative Toxicogenomics Database, MeSH D013755

- chromic acid inhibits the reaction [[Glucose co-treated with Tetradecanoylphorbol Acetate] results in increased secretion of TNF protein] (PMID 11726202)
- chromic chloride inhibits the reaction [[Hydrogen Peroxide co-treated with Tetradecanoylphorbol Acetate] results in increased secretion of TNF protein] (PMID 11726202)
- chrysin inhibits the reaction [[Calcimycin co-treated with Tetradecanoylphorbol Acetate] results in increased expression of TNF mRNA] (PMID 21515303)
- chrysin inhibits the reaction [[Calcimycin co-treated with Tetradecanoylphorbol Acetate] results in increased secretion of TNF protein] (PMID 21515303)
- cinnamaldehyde inhibits the reaction [[Lipopolysaccharides co-treated with Tetradecanoylphorbol Acetate] results in increased secretion of TNF protein] (PMID 21807015)
- Cycloheximide inhibits the reaction [Tetradecanoylphorbol Acetate results in increased expression of TNF protein] (PMID 12812920)
- Cycloheximide inhibits the reaction [Zinc deficiency promotes the reaction [Tetradecanoylphorbol Acetate results in increased expression of TNF protein]] (PMID 12812920)
- Cyclosporine inhibits the reaction [[Tetradecanoylphorbol Acetate co-treated with Calcimycin] results in increased expression of TNF protein] (PMID 1371491)
- Dactinomycin inhibits the reaction [Tetradecanoylphorbol Acetate results in increased expression of TNF protein] (PMID 12812920)
- Dactinomycin inhibits the reaction [Zinc deficiency promotes the reaction [Tetradecanoylphorbol Acetate results in increased expression of TNF protein]] (PMID 12812920)
- Dexamethasone inhibits the reaction [[Tetradecanoylphorbol Acetate co-treated with Calcimycin] results in increased expression of TNF protein] (PMID 24131540)
- Diclofenac affects the reaction [[Ionomycin co-treated with Tetradecanoylphorbol Acetate] results in increased secretion of TNF protein] (PMID 29777833)
- Doxycycline inhibits the reaction [[Tetradecanoylphorbol Acetate co-treated with Calcimycin] results in increased secretion of TNF protein] (PMID 16134060)
- Estrogens, Conjugated (USP) inhibits the reaction [Tetradecanoylphorbol Acetate results in increased expression of TNF mRNA] (PMID 31217279)
- Eugenol inhibits the reaction [[Lipopolysaccharides co-treated with Tetradecanoylphorbol Acetate] results in increased secretion of TNF protein] (PMID 21807015)
- fisetin inhibits the reaction [[Tetradecanoylphorbol Acetate co-treated with Calcimycin] results in increased expression of TNF mRNA] (PMID 18958421)
- fisetin inhibits the reaction [[Tetradecanoylphorbol Acetate co-treated with Calcimycin] results in increased secretion of TNF protein] (PMID 18958421)
- fraxetin inhibits the reaction [[Tetradecanoylphorbol Acetate co-treated with Calcimycin] results in increased expression of TNF mRNA] (PMID 30496664)
- Fulvestrant inhibits the reaction [[bisphenol A co-treated with Tetradecanoylphorbol Acetate] results in increased expression of TNF protein] (PMID 25128825)
- Fulvestrant inhibits the reaction [Estrogens, Conjugated (USP) inhibits the reaction [Tetradecanoylphorbol Acetate results in increased expression of TNF mRNA]] (PMID 31217279)
- galangin inhibits the reaction [[Tetradecanoylphorbol Acetate co-treated with Calcimycin] results in increased expression of TNF mRNA] (PMID 23535185)
- geraniol inhibits the reaction [[Tetradecanoylphorbol Acetate co-treated with Calcimycin] results in increased expression of and results in increased secretion of TNF protein] (PMID 30254419)
- geraniol inhibits the reaction [[Tetradecanoylphorbol Acetate co-treated with Calcimycin] results in increased expression of TNF mRNA] (PMID 30254419)
- [Glucose co-treated with Tetradecanoylphorbol Acetate] results in increased secretion of TNF protein (PMID 11726202)
- [Graphite analog co-treated with Tetradecanoylphorbol Acetate] affects the expression of TNF mRNA (PMID 25446327)
- [Graphite analog co-treated with Tetradecanoylphorbol Acetate] results in increased expression of TNF protein (PMID 25446327)
- hispidulin inhibits the reaction [[Tetradecanoylphorbol Acetate co-treated with Calcimycin] results in increased expression of TNF mRNA] (PMID 31195760)
- Hydrocortisone affects the reaction [[Ionomycin co-treated with Tetradecanoylphorbol Acetate] results in increased secretion of TNF protein] (PMID 29777833)
- [Hydrogen Peroxide co-treated with Tetradecanoylphorbol Acetate] results in increased secretion of TNF protein (PMID 11726202)
- hydroquinone inhibits the reaction [[Tetradecanoylphorbol Acetate co-treated with Ionomycin] results in increased expression of TNF protein] (PMID 10890505)
- [Ionomycin co-treated with Tetradecanoylphorbol Acetate] results in increased expression of TNF protein (PMID 25073960)
- [Ionomycin co-treated with Tetradecanoylphorbol Acetate] results in increased secretion of TNF protein (PMID 17685462, 21075198, 29777833)
- Ionomycin inhibits the reaction [[N-(4-hydroxyphenyl)arachidonylamide co-treated with Tetradecanoylphorbol Acetate] results in increased expression of TNF protein] (PMID 17196940)
- irosustat inhibits the reaction [Estrogens, Conjugated (USP) inhibits the reaction [Tetradecanoylphorbol Acetate results in increased expression of TNF mRNA]] (PMID 31217279)
- isopraeroside IV inhibits the reaction [[Tetradecanoylphorbol Acetate co-treated with Calcimycin] results in increased expression of TNF mRNA] (PMID 30496664)
- [lipopolysaccharide, Escherichia coli O111 B4 co-treated with Tetradecanoylphorbol Acetate] results in increased secretion of TNF protein (PMID 23680697)
- [Lipopolysaccharides co-treated with Tetradecanoylphorbol Acetate] results in increased expression of TNF mRNA (PMID 9122163)
- [Lipopolysaccharides co-treated with Tetradecanoylphorbol Acetate] results in increased expression of TNF protein (PMID 17051331)
- [Lipopolysaccharides co-treated with Tetradecanoylphorbol Acetate] results in increased secretion of TNF protein (PMID 21807015)
- mancozeb inhibits the reaction [Tetradecanoylphorbol Acetate results in increased secretion of TNF protein] (PMID 16112155)
- myricetin inhibits the reaction [[Tetradecanoylphorbol Acetate co-treated with Calcimycin] results in increased secretion of TNF protein] (PMID 18958421)
- naringenin inhibits the reaction [Tetradecanoylphorbol Acetate results in increased secretion of TNF protein] (PMID 19135038)
- naringin inhibits the reaction [[Tetradecanoylphorbol Acetate co-treated with Calcimycin] results in increased expression of TNF mRNA] (PMID 24131540)
- naringin inhibits the reaction [[Tetradecanoylphorbol Acetate co-treated with Calcimycin] results in increased expression of TNF protein] (PMID 24131540)
- Ozone promotes the reaction [Tetradecanoylphorbol Acetate results in increased expression of TNF mRNA] (PMID 27325435)
- Peptides inhibits the reaction [[Tetradecanoylphorbol Acetate co-treated with Ionomycin] results in increased expression of TNF protein] (PMID 34051231)
- Plant Extracts inhibits the reaction [[Tetradecanoylphorbol Acetate co-treated with Calcimycin] results in increased expression of TNF mRNA] (PMID 19118619, 19665545)
- Plant Extracts inhibits the reaction [[Tetradecanoylphorbol Acetate co-treated with Calcimycin] results in increased secretion of and results in increased expression of TNF protein] (PMID 19118619)
- Plant Extracts inhibits the reaction [[Tetradecanoylphorbol Acetate co-treated with Calcimycin] results in increased secretion of TNF protein] (PMID 19665545)
- Plant Preparations inhibits the reaction [[Tetradecanoylphorbol Acetate co-treated with Calcimycin] results in increased expression of TNF mRNA] (PMID 24131540)
- Plant Preparations inhibits the reaction [[Tetradecanoylphorbol Acetate co-treated with Calcimycin] results in increased expression of TNF protein] (PMID 24131540)
- prolinedithiocarbamate inhibits the reaction [[bisphenol A co-treated with Tetradecanoylphorbol Acetate] results in increased expression of TNF protein] (PMID 25128825)
- prolinedithiocarbamate inhibits the reaction [[Calcimycin co-treated with Tetradecanoylphorbol Acetate] results in increased secretion of TNF protein] (PMID 21515303)
- pyrazolanthrone inhibits the reaction [[Tetradecanoylphorbol Acetate co-treated with Calcimycin] results in increased expression of TNF mRNA] (PMID 23535185)
- pyrrolidine dithiocarbamic acid inhibits the reaction [[Tetradecanoylphorbol Acetate co-treated with Calcimycin] results in increased expression of TNF mRNA] (PMID 23535185)
- Quercetin affects the reaction [beta Carotene affects the reaction [Tetradecanoylphorbol Acetate results in increased secretion of TNF protein]] (PMID 19135038)
- Quercetin inhibits the reaction [[Tetradecanoylphorbol Acetate co-treated with Calcimycin] results in increased expression of TNF mRNA] (PMID 17588137, 18958421)
- Quercetin inhibits the reaction [[Tetradecanoylphorbol Acetate co-treated with Calcimycin] results in increased secretion of TNF protein] (PMID 17588137, 18958421)
- Quercetin inhibits the reaction [Tetradecanoylphorbol Acetate results in increased secretion of TNF protein] (PMID 19135038)
- Resveratrol inhibits the reaction [[Tetradecanoylphorbol Acetate co-treated with Calcimycin] results in increased expression of and results in increased secretion of TNF protein] (PMID 19416633)
- Resveratrol inhibits the reaction [[Tetradecanoylphorbol Acetate co-treated with Calcimycin] results in increased expression of TNF mRNA] (PMID 19416633)
- Resveratrol inhibits the reaction [[Tetradecanoylphorbol Acetate co-treated with Ionomycin] results in increased expression of TNF protein] (PMID 16154495)
- Resveratrol inhibits the reaction [Tetradecanoylphorbol Acetate results in increased expression of and results in increased secretion of TNF protein] (PMID 19416633)
- Rutin inhibits the reaction [[Tetradecanoylphorbol Acetate co-treated with Calcimycin] results in increased expression of TNF mRNA] (PMID 18958421)
- Rutin inhibits the reaction [[Tetradecanoylphorbol Acetate co-treated with Calcimycin] results in increased secretion of TNF protein] (PMID 18958421)
- SB 203580 inhibits the reaction [[Tetradecanoylphorbol Acetate co-treated with Calcimycin] results in increased expression of TNF mRNA] (PMID 23535185)
- SB 203580 inhibits the reaction [Tetradecanoylphorbol Acetate results in increased expression of TNF mRNA] (PMID 16091123)
- sodium bichromate inhibits the reaction [[Ionomycin co-treated with Tetradecanoylphorbol Acetate] results in increased secretion of TNF protein] (PMID 17685462)
- Spironolactone inhibits the reaction [[Tetradecanoylphorbol Acetate co-treated with Lipopolysaccharides] results in increased expression of TNF protein] (PMID 17051331)
- Sulfasalazine inhibits the reaction [[Tetradecanoylphorbol Acetate co-treated with Lipopolysaccharides] results in increased expression of TNF protein] (PMID 17051331)
- Tacrolimus inhibits the reaction [[Tetradecanoylphorbol Acetate co-treated with Calcimycin] results in increased expression of TNF protein] (PMID 1371491)
- tetracycline CMT-3 inhibits the reaction [[Tetradecanoylphorbol Acetate co-treated with Calcimycin] results in increased expression of TNF mRNA] (PMID 16134060)
- tetracycline CMT-3 inhibits the reaction [[Tetradecanoylphorbol Acetate co-treated with Calcimycin] results in increased secretion of TNF protein] (PMID 16134060)
- [Tetradecanoylphorbol Acetate co-treated with Calcimycin] inhibits the reaction [semaglutide inhibits the reaction [Lipopolysaccharides results in increased secretion of TNF protein]] (PMID 36075570)
- [Tetradecanoylphorbol Acetate co-treated with Calcimycin] results in increased expression of and results in increased secretion of TNF protein (PMID 19416633, 30254419)
- [Tetradecanoylphorbol Acetate co-treated with Calcimycin] results in increased expression of TNF mRNA (PMID 16134060, 17588137, 18958421)
- [Tetradecanoylphorbol Acetate co-treated with Calcimycin] results in increased expression of TNF protein (PMID 1371491, 24131540)
- [Tetradecanoylphorbol Acetate co-treated with Calcimycin] results in increased secretion of and results in increased expression of TNF protein (PMID 19118619)
- [Tetradecanoylphorbol Acetate co-treated with Calcimycin] results in increased secretion of TNF protein (PMID 16134060, 17588137, 18958421)
- [Tetradecanoylphorbol Acetate co-treated with Dinitrochlorobenzene] results in increased expression of and results in increased secretion of TNF protein (PMID 24964617)
- [Tetradecanoylphorbol Acetate co-treated with Ionomycin] results in increased expression of TNF mRNA (PMID 18434080)
- [Tetradecanoylphorbol Acetate co-treated with Ionomycin] results in increased expression of TNF protein (PMID 10890505, 15358692, 16154495)
- [Tetradecanoylphorbol Acetate co-treated with nickel sulfate] results in increased expression of and results in increased secretion of TNF protein (PMID 24964617)
- [Tetradecanoylphorbol Acetate co-treated with Potassium Dichromate] results in increased expression of and results in increased secretion of TNF protein (PMID 24964617)
- [Tetradecanoylphorbol Acetate co-treated with Tobacco Smoke Pollution] results in increased secretion of TNF protein (PMID 28720485)
- [Tetradecanoylphorbol Acetate co-treated with Toluene 2,4-Diisocyanate] results in increased expression of and results in increased secretion of TNF protein (PMID 24964617)
- Tetradecanoylphorbol Acetate promotes the reaction [lipopolysaccharide, E coli O55-B5 results in increased secretion of TNF protein] (PMID 36416909)
- Tetradecanoylphorbol Acetate results in increased expression of and results in increased secretion of TNF protein (PMID 10517978, 19416633, 21035309)
- TNF affects the reaction [Tetradecanoylphorbol Acetate results in increased expression of TYMP mRNA] (PMID 14573775)
- TNF protein affects the susceptibility to Tetradecanoylphorbol Acetate (PMID 10769695)
- U 0126 inhibits the reaction [[bisphenol A co-treated with Tetradecanoylphorbol Acetate] results in increased expression of TNF protein] (PMID 25128825)
- [Vitallium analog co-treated with Tetradecanoylphorbol Acetate] results in increased secretion of TNF protein (PMID 23680697)
- yakuchinone-A inhibits the reaction [Tetradecanoylphorbol Acetate results in increased expression of and results in increased secretion of TNF protein] (PMID 10517978)
- yakuchinone B inhibits the reaction [Tetradecanoylphorbol Acetate results in increased expression of and results in increased secretion of TNF protein] (PMID 10517978)
- Zinc deficiency promotes the reaction [Tetradecanoylphorbol Acetate results in increased expression of TNF protein] (PMID 12812920)
- Zinc inhibits the reaction [Tetradecanoylphorbol Acetate results in increased expression of and results in increased secretion of TNF protein] (PMID 21035309)
- 5,3'-dihydroxy-3,6,7,8,4'-pentamethoxyflavone inhibits the reaction [Tetradecanoylphorbol Acetate results in increased expression of TNFAIP3 mRNA] (PMID 20438634)
- eriodictyol inhibits the reaction [Tetradecanoylphorbol Acetate results in increased expression of TNFAIP3 mRNA] (PMID 20438634)
- kaempferol inhibits the reaction [Tetradecanoylphorbol Acetate results in increased expression of TNFAIP3 mRNA] (PMID 20438634)
- Quercetin inhibits the reaction [Tetradecanoylphorbol Acetate results in increased expression of TNFAIP3 mRNA] (PMID 20438634)
- Tetradecanoylphorbol Acetate promotes the reaction [TRAF1 protein binds to TNFAIP3 protein] (PMID 21035309)
- withaferin A inhibits the reaction [Tetradecanoylphorbol Acetate results in increased expression of TNFAIP3 mRNA] (PMID 20438634)
- Zinc deficiency inhibits the reaction [Tetradecanoylphorbol Acetate results in increased activity of TNFAIP3 protein] (PMID 15451058)
- Zinc deficiency inhibits the reaction [Tetradecanoylphorbol Acetate results in increased expression of TNFAIP3 mRNA] (PMID 15451058)
- Zinc promotes the reaction [Tetradecanoylphorbol Acetate promotes the reaction [TRAF1 protein binds to TNFAIP3 protein]] (PMID 21035309)
- 1,3-dimethylthiourea inhibits the reaction [Tetradecanoylphorbol Acetate results in increased expression of TNFRSF1A protein] (PMID 9870925)
- calphostin C inhibits the reaction [Tetradecanoylphorbol Acetate results in increased expression of TNFRSF1A protein] (PMID 9870925)
- Dimethyl Sulfoxide inhibits the reaction [Tetradecanoylphorbol Acetate results in increased expression of TNFRSF1A protein] (PMID 9870925)
- KB R8301 inhibits the reaction [Tetradecanoylphorbol Acetate results in increased expression of TNFRSF1A protein] (PMID 9870925)
- [bathocuproine sulfonate co-treated with pyrrolidine dithiocarbamic acid] inhibits the reaction [[Tetradecanoylphorbol Acetate co-treated with Ionomycin] results in decreased expression of TNFRSF1B mRNA] (PMID 15477007)
- [Tetradecanoylphorbol Acetate co-treated with Ionomycin] results in decreased expression of TNFRSF1B mRNA (PMID 15477007)
- [Zinc co-treated with Tetradecanoylphorbol Acetate] affects the expression of TNFRSF9 mRNA (PMID 16979875)
- Cyclosporine inhibits the reaction [[Tetradecanoylphorbol Acetate co-treated with Calcimycin] results in increased expression of TNFSF10 protein] (PMID 21603612)
- [Tetradecanoylphorbol Acetate co-treated with Calcimycin] results in increased expression of TNFSF10 protein (PMID 21603612)
- Tetradecanoylphorbol Acetate inhibits the reaction [Resveratrol results in increased phosphorylation of and results in increased activity of and affects the localization of TP53 protein] (PMID 15542774)
- [bathocuproine sulfonate co-treated with pyrrolidine dithiocarbamic acid] inhibits the reaction [[Tetradecanoylphorbol Acetate co-treated with Ionomycin] results in increased expression of TRAF1 mRNA] (PMID 15477007)
- bathocuproine sulfonate inhibits the reaction [pyrrolidine dithiocarbamic acid inhibits the reaction [[Tetradecanoylphorbol Acetate co-treated with Ionomycin] results in increased expression of TRAF1 mRNA]] (PMID 15477007)
- pyrrolidine dithiocarbamic acid inhibits the reaction [[Tetradecanoylphorbol Acetate co-treated with Ionomycin] results in increased expression of TRAF1 mRNA] (PMID 15477007)
- [Tetradecanoylphorbol Acetate co-treated with Ionomycin] results in increased expression of TRAF1 mRNA (PMID 15477007)
- hydroquinone promotes the reaction [Tetradecanoylphorbol Acetate results in decreased expression of TRAF6 mRNA] (PMID 30090394)
- hydroquinone promotes the reaction [Tetradecanoylphorbol Acetate results in decreased expression of TRAF6 protein] (PMID 30090394)
- [Zinc co-treated with Tetradecanoylphorbol Acetate] affects the expression of TRGC2 mRNA (PMID 16979875)
- [Zinc co-treated with Tetradecanoylphorbol Acetate] affects the expression of TRHDE mRNA (PMID 16979875)
- pyrrolidine dithiocarbamic acid inhibits the reaction [[Tetradecanoylphorbol Acetate co-treated with Ionomycin] results in decreased expression of TRIB2 mRNA] (PMID 15477007)
- [Tetradecanoylphorbol Acetate co-treated with Ionomycin] results in decreased expression of TRIB2 mRNA (PMID 15477007)
- Tetradecanoylphorbol Acetate inhibits the reaction [Capsaicin results in increased activity of TRPV1 protein] (PMID 17913835)
- Dexamethasone inhibits the reaction [[Tetradecanoylphorbol Acetate co-treated with Calcimycin] results in increased expression of TSLP protein] (PMID 24131540)
- FK3453 inhibits the reaction [Tetradecanoylphorbol Acetate results in increased expression of TSLP mRNA] (PMID 35717073)
- naringin inhibits the reaction [[Tetradecanoylphorbol Acetate co-treated with Calcimycin] results in increased expression of TSLP mRNA] (PMID 24131540)
- naringin inhibits the reaction [[Tetradecanoylphorbol Acetate co-treated with Calcimycin] results in increased expression of TSLP protein] (PMID 24131540)
- Plant Preparations inhibits the reaction [[Tetradecanoylphorbol Acetate co-treated with Calcimycin] results in increased expression of TSLP mRNA] (PMID 24131540)
- Plant Preparations inhibits the reaction [[Tetradecanoylphorbol Acetate co-treated with Calcimycin] results in increased expression of TSLP protein] (PMID 24131540)
- [Tetradecanoylphorbol Acetate co-treated with Calcimycin] results in increased expression of TSLP mRNA (PMID 24131540)
- [Tetradecanoylphorbol Acetate co-treated with Calcimycin] results in increased expression of TSLP protein (PMID 24131540)
- [Dibutyl Phthalate co-treated with Tetradecanoylphorbol Acetate] results in decreased expression of TWF2 protein (PMID 30218697)
- Aspirin inhibits the reaction [Tetradecanoylphorbol Acetate results in increased expression of TYMP mRNA] (PMID 14573775)
- [bathocuproine sulfonate co-treated with pyrrolidine dithiocarbamic acid] inhibits the reaction [[Tetradecanoylphorbol Acetate co-treated with Ionomycin] results in decreased expression of TYROBP mRNA] (PMID 15477007)
- pyrrolidine dithiocarbamic acid inhibits the reaction [[Tetradecanoylphorbol Acetate co-treated with Ionomycin] results in decreased expression of TYROBP mRNA] (PMID 15477007)
- [Tetradecanoylphorbol Acetate co-treated with Ionomycin] results in decreased expression of TYROBP mRNA (PMID 15477007)
- Tetradecanoylphorbol Acetate inhibits the reaction [Erlotinib Hydrochloride results in increased expression of ULBP1 mRNA] (PMID 21499124, 21951556)
- Tetradecanoylphorbol Acetate inhibits the reaction [Gefitinib results in increased expression of ULBP1 mRNA] (PMID 21499124, 21951556)
- 3,4-dihydroxyphenylethanol inhibits the reaction [Tetradecanoylphorbol Acetate results in increased expression of VCAM1 protein] (PMID 12615669)
- Acetylcysteine inhibits the reaction [Tetradecanoylphorbol Acetate results in increased expression of VCAM1 protein] (PMID 12615669)
- oleuropein inhibits the reaction [Tetradecanoylphorbol Acetate results in increased expression of VCAM1 protein] (PMID 12615669)
- Resveratrol inhibits the reaction [Tetradecanoylphorbol Acetate results in increased expression of VCAM1 protein] (PMID 12615669)
- Tetradecanoylphorbol Acetate results in increased expression of and results in increased secretion of VCAM1 protein (PMID 21035309)
- Zinc inhibits the reaction [Tetradecanoylphorbol Acetate results in increased expression of and results in increased secretion of VCAM1 protein] (PMID 21035309)
- Tetradecanoylphorbol Acetate promotes the reaction [salvin results in increased expression of VDR protein] (PMID 11504768)
- 5,3'-dihydroxy-3,6,7,8,4'-pentamethoxyflavone inhibits the reaction [Tetradecanoylphorbol Acetate results in increased expression of VEGFA mRNA] (PMID 20438634)
- Acetylcysteine inhibits the reaction [[Tetradecanoylphorbol Acetate co-treated with Hydrogen Peroxide] results in increased secretion of VEGFA protein] (PMID 19910455)
- Acetylcysteine inhibits the reaction [Tetradecanoylphorbol Acetate results in increased secretion of VEGFA protein] (PMID 11214823)
- Acetylcysteine inhibits the reaction [[Tretinoin co-treated with Tetradecanoylphorbol Acetate] results in increased secretion of VEGFA protein] (PMID 19910455)
- eriodictyol affects the reaction [Tetradecanoylphorbol Acetate results in increased expression of VEGFA mRNA] (PMID 20438634)
- kaempferol inhibits the reaction [Tetradecanoylphorbol Acetate results in increased expression of VEGFA mRNA] (PMID 20438634)
- Quercetin inhibits the reaction [Tetradecanoylphorbol Acetate results in increased expression of VEGFA mRNA] (PMID 20438634)
- [Tetradecanoylphorbol Acetate co-treated with Hydrogen Peroxide] results in increased secretion of VEGFA protein (PMID 19910455)
- [Tretinoin co-treated with Tetradecanoylphorbol Acetate] results in increased expression of VEGFA mRNA (PMID 19910455)
- [Tretinoin co-treated with Tetradecanoylphorbol Acetate] results in increased expression of VEGFA protein (PMID 19910455)
- [Tretinoin co-treated with Tetradecanoylphorbol Acetate] results in increased secretion of VEGFA protein modified form (PMID 19910455)
- withaferin A inhibits the reaction [Tetradecanoylphorbol Acetate results in increased expression of VEGFA mRNA] (PMID 20438634)
- [Zinc co-treated with Tetradecanoylphorbol Acetate] affects the expression of VEGFA mRNA (PMID 16979875)
- 2-(2-amino-3-methoxyphenyl)-4H-1-benzopyran-4-one inhibits the reaction [Tetradecanoylphorbol Acetate results in increased expression of VIM protein] (PMID 25656647)
- 2-(4-morpholinyl)-8-phenyl-4H-1-benzopyran-4-one inhibits the reaction [Tetradecanoylphorbol Acetate results in increased expression of VIM protein] (PMID 25656647)
- 3-(4-methylphenylsulfonyl)-2-propenenitrile inhibits the reaction [Tetradecanoylphorbol Acetate results in increased expression of VIM protein] (PMID 25656647)
- [bathocuproine sulfonate co-treated with pyrrolidine dithiocarbamic acid] inhibits the reaction [[Tetradecanoylphorbol Acetate co-treated with Ionomycin] results in increased expression of VIM mRNA] (PMID 15477007)
- Curcumin inhibits the reaction [Tetradecanoylphorbol Acetate results in increased expression of VIM protein] (PMID 25656647)
- [Tetradecanoylphorbol Acetate co-treated with Ionomycin] results in increased expression of VIM mRNA (PMID 15477007)
- [Zinc co-treated with Tetradecanoylphorbol Acetate] affects the expression of VIPR2 mRNA (PMID 16979875)
- [bisphenol A co-treated with Tetradecanoylphorbol Acetate] results in increased expression of YY1 protein (PMID 32363662)
- [Zinc co-treated with Tetradecanoylphorbol Acetate] affects the expression of ZEB1 mRNA (PMID 16979875)
- [Zinc co-treated with Tetradecanoylphorbol Acetate] affects the expression of ZEB2 mRNA (PMID 16979875)
- [Zinc co-treated with Tetradecanoylphorbol Acetate] affects the expression of ZNF235 mRNA (PMID 16979875)
- [Zinc co-treated with Tetradecanoylphorbol Acetate] affects the expression of ZNF257 mRNA (PMID 16979875)

Effects on cell and tissue processes:
- galangin inhibits the reaction [[Tetradecanoylphorbol Acetate co-treated with Calcimycin] results in increased activation of cysteine-type endopeptidase activity], in Mast Cells, Cell Line (PMID 23535185)
- [Tetradecanoylphorbol Acetate co-treated with Calcimycin] results in increased activation of cysteine-type endopeptidase activity, in Mast Cells, Cell Line (PMID 23535185)
- 2-(4-morpholinyl)-8-phenyl-4H-1-benzopyran-4-one inhibits the reaction [Tetradecanoylphorbol Acetate results in increased activation of protein kinase activity], in A549 Cells (PMID 30696844)
- 5-quinoxalin-6-ylmethylenethiazolidine-2,4-dione inhibits the reaction [Tetradecanoylphorbol Acetate results in increased activation of protein kinase activity], in A549 Cells (PMID 30696844)
- Tetradecanoylphorbol Acetate results in increased activation of protein kinase activity, in A549 Cells (PMID 30696844)
- Benzofurans analog inhibits the reaction [Tetradecanoylphorbol Acetate results in increased activation of protein kinase B activity], in A549 Cells (PMID 30696844)
- Dexamethasone inhibits the reaction [Tetradecanoylphorbol Acetate results in increased activation of protein kinase B activity], in A549 Cells (PMID 30696844)
- Tetradecanoylphorbol Acetate results in increased activation of protein kinase B activity, in MCF-7 Cells (PMID 30133131)
- Tetradecanoylphorbol Acetate results in increased activation of protein kinase C activity, in Lung, Cell Line, Tumor (PMID 9852137)
- Tetradecanoylphorbol Acetate results in increased activation of protein kinase C activity, in Jurkat Cells (PMID 31068361)
- [Genistein co-treated with Tetradecanoylphorbol Acetate co-treated with Capsaicin] results in increased apoptotic DNA fragmentation, in Breast, Cell Line, Tumor (PMID 19723084)
- [Genistein co-treated with Tetradecanoylphorbol Acetate] results in increased apoptotic DNA fragmentation, in Breast, Cell Line, Tumor (PMID 19723084)
- Tetradecanoylphorbol Acetate inhibits the reaction [Gemcitabine results in increased apoptotic DNA fragmentation], in Blood Cells, Cell Line (PMID 7481840)
- Tetradecanoylphorbol Acetate promotes the reaction [Mitoxantrone results in increased apoptotic DNA fragmentation], in HL-60 Cells (PMID 8219202)
- Tetradecanoylphorbol Acetate results in increased apoptotic DNA fragmentation, in HL-60 Cells (PMID 8231252)
- [Tetradecanoylphorbol Acetate results in increased lymphocyte activation] which results in increased apoptotic DNA fragmentation, in T-Lymphocytes, Cells, Cultured (PMID 14978018)
- 2-(2-amino-3-methoxyphenyl)-4H-1-benzopyran-4-one inhibits the reaction [Tetradecanoylphorbol Acetate promotes the reaction [Arsenic Trioxide results in increased apoptotic process]], in U937 Cells (PMID 14610070)
- 2-(2-amino-3-methoxyphenyl)-4H-1-benzopyran-4-one inhibits the reaction [Tetradecanoylphorbol Acetate promotes the reaction [Cadmium Chloride results in increased apoptotic process]], in U937 Cells (PMID 14610070)
- 2-(2-amino-3-methoxyphenyl)-4H-1-benzopyran-4-one promotes the reaction [Tetradecanoylphorbol Acetate inhibits the reaction [Doxorubicin results in increased apoptotic process]], in U937 Cells (PMID 14610070)
- 4-(4-fluorophenyl)-2-(4-hydroxyphenyl)-5-(4-pyridyl)imidazole inhibits the reaction [[Graphite analog co-treated with Tetradecanoylphorbol Acetate] results in increased apoptotic process], in Monocytes, Cell Line, Tumor (PMID 25446327)
- Acetylcysteine inhibits the reaction [Tetradecanoylphorbol Acetate promotes the reaction [Arsenic Trioxide results in increased apoptotic process]], in HL-60 Cells (PMID 14610070)
